Organism: Mus musculus
Source: UbiBrowser, known E3 ligase substrates

Substrates (13):
- Dctn6 (dynactin 6): PMID 31430374
- Egr2 (early growth response 2): PMID 22199232
- Klf5 (Kruppel-like transcription factor 5): PMID 33164644
- Nr0b2 (nuclear receptor subfamily 0, group B, member 2): PMID 29925997
- Polr2a (polymerase (RNA) II (DNA directed) polypeptide A): PMID 22199232
- Pou5f1 (POU domain, class 5, transcription factor 1): PMID 22199232
- Pten (phosphatase and tensin homolog): PMID 29685889
- Runx2 (runt related transcription factor 2): PMID 31160553
- Septin4 (septin 4): PMID 31924572
- Slc11a2 (solute carrier family 11 (proton-coupled divalent metal ion transporters), member 2): PMID 22199232
- Smad2 (SMAD family member 2): PMID 31399586
- Sox2 (SRY (sex determining region Y)-box 2): PMID 25042802
- Wwp2 (WW domain containing E3 ubiquitin protein ligase 2): PMID 22199232

E3 family: HECT
E3 ubiquitin ligase: Wwp2 (WW domain containing E3 ubiquitin protein ligase 2)
